SynGO synapse annotation of Grip1
Organism: Rattus norvegicus
Type: Gene Ontology causal activity model
Rationale: Fig.2: "Distribution and subcellular fractionation of GRIP1 and GRIP2 protein in brain" - Literal: "Treatment of synaptic plasma membrane fractions with various detergents to generate PSD fractions demonstrated that GRIP1 and GRIP2 were enriched in the PSD (Fig.2 e)" Fig.4: "In vivo and in vitro interaction of full-length GRIP1 and AMPA receptors" Literal: " These results demonstrate that GRIP1 and GRIP2 can associate with AMPA receptorsin situ in transfected cells and that GRIP1 is associated with AMPA receptors in vivo in brain" Fig.7: "Immunogold electron microscopy localization of GRIP1 protein in CNS" - Literal: "Most frequently, the gold clusters appeared in dendrites (Fig. 7 b, arrows) and were typically associated with vesicles, sometimes clearly outlining a vesicular profile. These gold-labeled vesicles were often very close to microtubule filaments. Immunogold label was also found in postsynaptic spines, frequently near the PSD region (Fig. 7 c-e, arrows), and was occasionally found within the PSD (Fig. 7 c,arrows)." I conclude from this data that when inside a synaptic region (synaptosomal preparation), Grip1 is preferentially localized in the PSD. However, the localization to undefined dendritic compartments may represent additional synapse-associated organelles involved in NTR trafficking.. Experimental description: "To specifically examine the tissue distribution of GRIP1 and GRIP2, various rat tissues were analyzed by Western blot techniques using the GRIP1- and GRIP2-specific antibodies." "Ultrastructral localization of GRIP1 in rat cortex and hippocampus"
Gene products: Grip1

Annotated activities:
1. activity of Grip1 [PMID 10436050]
   occurs in: postsynaptic density (part of glutamatergic synapse (part of neocortex)) [PMID 10436050]
2. activity of Grip1 [PMID 10436050]
   occurs in: postsynaptic density (part of glutamatergic synapse (part of hippocampal formation)) [PMID 10436050]